Left side:
- N(6)-succinyl-L-lysyl-[protein]: GENERIC:11877; reactive part N(6)-succinyl-L-lysine residue (CHEBI:87830)
- NAD(+) [NAD(1−)]: CHEBI:57540; formula C21H26N7O14P2, charge -1; SMILES NC(=O)c1ccc[n+]([C@@H]2O[C@H](COP(=O)([O-])OP(=O)([O-])OC[C@H]3O[C@@H](n4cnc5c(N)ncnc54)[C@H](O)[C@@H]3O)[C@@H](O)[C@H]2O)c1
- H2O [water]: CHEBI:15377; formula H2O, charge 0; SMILES O
Right side:
- 2''-O-succinyl-ADP-D-ribose [2''-O-succinyl-ADP-D-ribose(3−)]: CHEBI:87832; formula C19H24N5O17P2, charge -3; SMILES Nc1ncnc2c1ncn2[C@@H]1O[C@H](COP(=O)([O-])OP(=O)([O-])OC[C@H]2OC(O)[C@H](OC(=O)CCC(=O)[O-])[C@@H]2O)[C@@H](O)[C@H]1O
- nicotinamide: CHEBI:17154; formula C6H6N2O, charge 0; SMILES NC(=O)c1cccnc1
- L-lysyl-[protein]: GENERIC:9752; reactive part L-lysine residue (CHEBI:29969)
Reaction SMILES (left to right): *N[C@@H](CCCCNC(=O)CCC(=O)[O-])C(*)=O.NC(=O)C1=CC=C[N+]([C@@H]2O[C@H](COP(=O)([O-])OP(=O)([O-])OC[C@H]3O[C@@H](N4C=NC5=C4N=CN=C5N)[C@H](O)[C@@H]3O)[C@@H](O)[C@H]2O)=C1.[H]O[H]>>NC1=C2/N=C\N([C@@H]3O[C@H](COP(=O)([O-])OP(=O)([O-])OC[C@H]4OC(O)[C@H](OC(=O)CCC(=O)[O-])[C@@H]4O)[C@@H](O)[C@H]3O)C2=NC=N1.NC(=O)C1=CC=CN=C1.*N[C@@H](CCCC[NH3+])C(*)=O
Status: approved, chemically balanced.

Enzymes curated in Swiss-Prot (79 proteins, 73 organisms):
- Escherichia coli (strain K12): cobB, NAD-dependent protein deacylase (P75960; experimental; PMID:24176774)
- Homo sapiens (Human): SIRT7, NAD-dependent protein deacetylase sirtuin-7 (Q9NRC8; physiological direction left-to-right; experimental; PMID:27436229); SIRT5, NAD-dependent protein deacylase sirtuin-5, mitochondrial (Q9NXA8; experimental; PMID:22076378, PMID:29180469)
- Mycobacterium tuberculosis (strain ATCC 25177 / H37Ra): cobB, NAD-dependent protein deacylase (A5U1J9; experimental; PMID:34224344)
- Mycobacterium tuberculosis (strain ATCC 25618 / H37Rv): cobB, NAD-dependent protein deacylase (P9WGG3; experimental; PMID:19747094)
- Aeropyrum pernix (strain ATCC 700893 / DSM 11879 / JCM 9820 / NBRC 100138 / K1): cobB, NAD-dependent protein deacylase (Q9YB13; by sequence model)
- Aggregatibacter actinomycetemcomitans (Actinobacillus actinomycetemcomitans) (Haemophilus actinomycetemcomitans): cobB, NAD-dependent protein deacylase (Q9ZAB8; by sequence model)
- Archaeoglobus fulgidus (strain ATCC 49558 / DSM 4304 / JCM 9628 / NBRC 100126 / VC-16): cobB1, NAD-dependent protein deacylase 1 (O28597; by sequence model)
- Bacteroides thetaiotaomicron (strain ATCC 29148 / DSM 2079 / JCM 5827 / CCUG 10774 / NCTC 10582 / VPI-5482 / E50): cobB, NAD-dependent protein deacylase (Q8A3H9; by sequence model)
- Bdellovibrio bacteriovorus (strain ATCC 15356 / DSM 50701 / NCIMB 9529 / HD100): cobB, NAD-dependent protein deacylase (Q6MJJ2; by sequence model)
- Bos taurus (Bovine): SIRT7, NAD-dependent protein deacetylase sirtuin-7 (Q0P595; physiological direction left-to-right; by similarity); SIRT5, NAD-dependent protein deacylase sirtuin-5, mitochondrial (Q3ZBQ0; by sequence model)
- Caldanaerobacter subterraneus subsp. tengcongensis (strain DSM 15242 / JCM 11007 / NBRC 100824 / MB4) (Thermoanaerobacter tengcongensis): cobB1, NAD-dependent protein deacylase 1 (Q8R9N6; by sequence model)
- Campylobacter jejuni (strain RM1221): cobB, NAD-dependent protein deacylase (Q5HU51; by sequence model)
- Campylobacter jejuni subsp. jejuni serotype O:2 (strain ATCC 700819 / NCTC 11168): cobB, NAD-dependent protein deacylase (Q9JN05; by sequence model)
- Candida albicans (strain SC5314 / ATCC MYA-2876) (Yeast): CAALFM_C102740CA, NAD-dependent protein deacylase (Q5AI90; by sequence model)
- Canis lupus familiaris (Dog) (Canis familiaris): SIRT5, NAD-dependent protein deacylase sirtuin-5, mitochondrial (E2RDZ6; by sequence model)
- Caulobacter vibrioides (strain ATCC 19089 / CIP 103742 / CB 15) (Caulobacter crescentus): cobB, NAD-dependent protein deacylase (Q9A2S6; by sequence model)
- Coprinopsis cinerea (strain Okayama-7 / 130 / ATCC MYA-4618 / FGSC 9003) (Inky cap fungus) (Hormographiella aspergillata): CC1G_00083, NAD-dependent protein deacylase (A8NWP2; by sequence model)
- Corynebacterium efficiens (strain DSM 44549 / YS-314 / AJ 12310 / JCM 11189 / NBRC 100395): cobB2, NAD-dependent protein deacylase 2 (Q8FRV5; by sequence model)
- Corynebacterium glutamicum (strain ATCC 13032 / DSM 20300 / JCM 1318 / BCRC 11384 / CCUG 27702 / LMG 3730 / NBRC 12168 / NCIMB 10025 / NRRL B-2784 / 534): cobB, NAD-dependent protein deacylase (Q8NSM4; by sequence model)
- Danio rerio (Zebrafish) (Brachydanio rerio): sirt5, NAD-dependent protein deacylase sirtuin-5, mitochondrial (Q6DHI5; by sequence model)
- Daphnia pulex (Water flea): DAPPUDRAFT_195469, NAD-dependent protein deacylase (E9GD30; by sequence model)
- Deinococcus radiodurans (strain ATCC 13939 / DSM 20539 / JCM 16871 / CCUG 27074 / LMG 4051 / NBRC 15346 / NCIMB 9279 / VKM B-1422 / R1): cobB, NAD-dependent protein deacylase (Q9RYD4; by sequence model)
- Escherichia coli O157:H7: cobB, NAD-dependent protein deacylase (Q8X8E0; by sequence model)
- Escherichia coli O6:H1 (strain CFT073 / ATCC 700928 / UPEC): cobB, NAD-dependent protein deacylase (Q8FIM4; by sequence model)
- Gallus gallus (Chicken): SIRT5, NAD-dependent protein deacylase sirtuin-5, mitochondrial (E1BRE2; by sequence model)
- Helicobacter hepaticus (strain ATCC 51449 / 3B1): cobB, NAD-dependent protein deacylase (Q7VIN2; by sequence model)
- Helicobacter pylori (strain ATCC 700392 / 26695) (Campylobacter pylori): cobB, NAD-dependent protein deacylase (O25849; by sequence model)
- Helicobacter pylori (strain J99 / ATCC 700824) (Campylobacter pylori J99): cobB, NAD-dependent protein deacylase (Q9ZJW8; by sequence model)
- Leishmania major: SIR2rp3, NAD-dependent protein deacylase SIR2rp3 (Q4Q2Y6; by sequence model)
- Leptospira interrogans serogroup Icterohaemorrhagiae serovar Lai (strain 56601): cobB, NAD-dependent protein deacylase (Q8F3Z6; by sequence model)
- Leptospira interrogans serogroup Icterohaemorrhagiae serovar copenhageni (strain Fiocruz L1-130): cobB, NAD-dependent protein deacylase (Q72RR0; by sequence model)
- Macaca mulatta (Rhesus macaque): SIRT5, NAD-dependent protein deacylase sirtuin-5, mitochondrial (F7EZ75; by sequence model)
- Methanopyrus kandleri (strain AV19 / DSM 6324 / JCM 9639 / NBRC 100938): cobB, NAD-dependent protein deacylase (Q8TWG0; by sequence model)
- Methylococcus capsulatus (strain ATCC 33009 / NCIMB 11132 / Bath): cobB, NAD-dependent protein deacylase (Q607X6; by sequence model)
- Monodelphis domestica (Gray short-tailed opossum): SIRT5, NAD-dependent protein deacylase sirtuin-5, mitochondrial (F7D4X9; by sequence model)
- Mus musculus (Mouse): Sirt7, NAD-dependent protein deacetylase sirtuin-7 (Q8BKJ9; physiological direction left-to-right; by similarity); Sirt5, NAD-dependent protein deacylase sirtuin-5, mitochondrial (Q8K2C6; by sequence model)
- Mycobacterium avium (strain 104): cobB2, NAD-dependent protein deacylase 2 (A0QC96; by sequence model)
- Mycobacterium bovis (strain ATCC BAA-935 / AF2122/97): cobB, NAD-dependent protein deacylase (P66814; by sequence model)
- Mycobacterium leprae (strain TN): cobB, NAD-dependent protein deacylase (Q9CBW6; by sequence model)
- Mycobacterium tuberculosis (strain CDC 1551 / Oshkosh): cobB, NAD-dependent protein deacylase (P9WGG2; by sequence model)
- Mycolicibacterium paratuberculosis (strain ATCC BAA-968 / K-10) (Mycobacterium paratuberculosis): cobB, NAD-dependent protein deacylase (Q73WM7; by sequence model)
- Mycolicibacterium smegmatis (strain ATCC 700084 / mc(2)155) (Mycobacterium smegmatis): sir2, NAD-dependent protein deacylase Sir2 (A0R2N3; by sequence model)
- Pasteurella multocida (strain Pm70): cobB, NAD-dependent protein deacylase (Q9CM50; by sequence model)
- Physcomitrium patens (Spreading-leaved earth moss) (Physcomitrella patens): SRT1505, NAD-dependent protein deacylase (A9SDL4; by sequence model)
- Pongo abelii (Sumatran orangutan) (Pongo pygmaeus abelii): SIRT5, NAD-dependent protein deacylase sirtuin-5, mitochondrial (Q5R6G3; by sequence model)
- Proteus mirabilis (strain HI4320): npdA, NAD-dependent protein deacylase (B4EVF5; curator inference; PMID:31328167)
- Pseudomonas aeruginosa (strain ATCC 15692 / DSM 22644 / CIP 104116 / JCM 14847 / LMG 12228 / 1C / PRS 101 / PAO1): cobB1, NAD-dependent protein deacylase 1 (Q9I4L0; by sequence model)
- Pseudomonas putida (strain ATCC 47054 / DSM 6125 / CFBP 8728 / NCIMB 11950 / KT2440): cobB, NAD-dependent protein deacylase (Q88BY5; by sequence model)
- Pseudomonas syringae pv. tomato (strain ATCC BAA-871 / DC3000): cobB4, NAD-dependent protein deacylase 4 (Q87W79; by sequence model); cobB1, NAD-dependent protein deacylase 1 (Q88A13; by sequence model)
- Pyrobaculum aerophilum (strain ATCC 51768 / DSM 7523 / JCM 9630 / CIP 104966 / NBRC 100827 / IM2): cobB2, NAD-dependent protein deacylase 2 (Q8ZT00; by sequence model)
- Pyrococcus abyssi (strain GE5 / Orsay): cobB, NAD-dependent protein deacylase (Q9UZE7; by sequence model)
- Pyrococcus furiosus (strain ATCC 43587 / DSM 3638 / JCM 8422 / Vc1): cobB, NAD-dependent protein deacylase (Q8U1Q1; by sequence model)
- Pyrococcus horikoshii (strain ATCC 700860 / DSM 12428 / JCM 9974 / NBRC 100139 / OT-3): cobB, NAD-dependent protein deacylase (O58669; by sequence model)
- Ralstonia nicotianae (strain ATCC BAA-1114 / GMI1000) (Ralstonia solanacearum): cobB, NAD-dependent protein deacylase (Q8Y015; by sequence model)
- Rattus norvegicus (Rat): Sirt7, NAD-dependent protein deacetylase sirtuin-7 (B2RZ55; physiological direction left-to-right; by similarity); Sirt5, NAD-dependent protein deacylase sirtuin-5, mitochondrial (Q68FX9; by sequence model)
- Rhodopirellula baltica (strain DSM 10527 / NCIMB 13988 / SH1): cobB, NAD-dependent protein deacylase (Q7UFQ9; by sequence model)
- Salmonella typhi: cobB, NAD-dependent protein deacylase (P0A2F3; by sequence model)
- Salmonella typhimurium (strain LT2 / SGSC1412 / ATCC 700720): cobB, NAD-dependent protein deacylase (P0A2F2; by sequence model)
- Shewanella oneidensis (strain ATCC 700550 / JCM 31522 / CIP 106686 / LMG 19005 / NCIMB 14063 / MR-1): cobB, NAD-dependent protein deacylase (Q8EFN2; by sequence model)
- Shigella flexneri: cobB, NAD-dependent protein deacylase (Q83RR8; by sequence model)
- Thermococcus kodakarensis (strain ATCC BAA-918 / JCM 12380 / KOD1) (Pyrococcus kodakaraensis (strain KOD1)): cobB, NAD-dependent protein deacylase (Q5JG47; by sequence model)
- Thermococcus sibiricus (strain DSM 12597 / MM 739): cobB, NAD-dependent protein deacylase (C6A243; by sequence model)
- Thermus thermophilus (strain ATCC 27634 / DSM 579 / HB8): cobB, NAD-dependent protein deacylase (Q5SIH7; by sequence model)
- Thermus thermophilus (strain ATCC BAA-163 / DSM 7039 / HB27): cobB, NAD-dependent protein deacylase (Q72IV5; by sequence model)
- Trypanosoma brucei brucei (strain 927/4 GUTat10.1): SIR2rp3, NAD-dependent protein deacylase SIR2rp3 (Q584D5; by sequence model)
- Vibrio cholerae serotype O1 (strain ATCC 39315 / El Tor Inaba N16961): cobB, NAD-dependent protein deacylase (Q9KRX4; by sequence model)
- Vibrio parahaemolyticus serotype O3:K6 (strain RIMD 2210633): cobB, NAD-dependent protein deacylase (Q87PH8; by sequence model)
- Vibrio vulnificus (strain CMCP6): cobB, NAD-dependent protein deacylase (Q8D9J9; by sequence model)
- Vibrio vulnificus (strain YJ016): cobB, NAD-dependent protein deacylase (Q7MKT7; by sequence model)
- Xenopus laevis (African clawed frog): sirt5-a, NAD-dependent protein deacylase sirtuin-5A, mitochondrial (Q5HZN8; by sequence model); sirt5-b, NAD-dependent protein deacylase sirtuin-5B, mitochondrial (Q68F47; by sequence model)
- Xenopus tropicalis (Western clawed frog) (Silurana tropicalis): sirt5, NAD-dependent protein deacylase sirtuin-5, mitochondrial (F7DKV7; by sequence model)
- Yersinia pestis: cobB, NAD-dependent protein deacylase (Q8ZFR1; by sequence model)
- Yersinia pseudotuberculosis serotype I (strain IP32953): cobB, NAD-dependent protein deacylase (Q669P6; by sequence model)

Literature: PMID:21908771, PMID:19747094, PMID:28380376, PMID:22076378

These participants make up RHEA:47668: N(6)-succinyl-L-lysyl-[protein] + NAD(+) + H2O = 2''-O-succinyl-ADP-D-ribose + nicotinamide + L-lysyl-[protein]
Gene Ontology function: GO:0036055 protein-succinyllysine desuccinylase activity
Specific form of: N(6)-acyl-L-lysyl-[protein] + NAD(+) + H2O = 2''-O-acyl-ADP-D-ribose + nicotinamide + L-lysyl-[protein] (RHEA:54172)
